# IFI6
Organism: Homo sapiens
Identifier: P09912
Protein name: Interferon alpha-inducible protein 6

Regulation collected from pathway and interaction resources:
1. Signalling regulators without a cited paper, each inhibits IFI6: PRKCD [Wang]
2. STAT1 (Signal transducer and activator of transcription 1-alpha/beta) induces transcription of IFI6 [ARACNe-GTEx, DoRothEA-A, ENCODE-proximal, ORegAnno, PAZAR, DoRothEA confidence A; PMID 3359997]

Intercellular roles and location: intracellular, transmembrane